Tetrachlorodibenzodioxin
Caenorhabditis elegans, Comparative Toxicogenomics Database, MeSH D013749

Effects on cell and tissue processes:
- Tetrachlorodibenzodioxin affects meiotic chromosome separation (PMID 30763314)
